Equation: L-ribulose 5-phosphate = D-xylulose 5-phosphate
Left side:
- L-ribulose 5-phosphate [L-ribulose 5-phosphate(2−)]: CHEBI:58226; formula C5H9O8P, charge -2; SMILES O=C(CO)[C@@H](O)[C@@H](O)COP(=O)([O-])[O-]
Right side:
- D-xylulose 5-phosphate [D-xylulose 5-phosphate(2−)]: CHEBI:57737; formula C5H9O8P, charge -2; SMILES O=C(CO)[C@@H](O)[C@H](O)COP(=O)([O-])[O-]
Reaction SMILES (left to right): O=C(CO)[C@@H](O)[C@@H](O)COP(=O)([O-])[O-]>>O=C(CO)[C@@H](O)[C@H](O)COP(=O)([O-])[O-]
Status: approved, chemically balanced.

Enzymes curated in Swiss-Prot (42 proteins, 39 organisms):
- Escherichia coli (strain K12): araD (P08203; experimental; PMID:10769138, PMID:10769139, PMID:11732896, PMID:4879898, PMID:9548961); sgbE (P37680; experimental; PMID:11741871); ulaF (P39306; experimental; PMID:11741871)
- Bacillus subtilis (strain 168): araD (P94525; by similarity)
- Escherichia coli (strain 55989 / EAEC): ulaF (B7LCQ8; by sequence model)
- Escherichia coli (strain ATCC 8739 / DSM 1576 / NBRC 3972 / NCIMB 8545 / WDCM 00012 / Crooks): ulaF (B1IT08; by sequence model)
- Escherichia coli (strain K12 / DH10B): ulaF (B1XDU9; by sequence model)
- Escherichia coli (strain K12 / MC4100 / BW2952): ulaF (C4ZR75; by sequence model)
- Escherichia coli (strain SE11): ulaF (B6I2A3; by sequence model)
- Escherichia coli (strain SMS-3-5 / SECEC): ulaF (B1LQL8; by sequence model)
- Escherichia coli O139:H28 (strain E24377A / ETEC): ulaF (A7ZV69; by sequence model)
- Escherichia coli O157:H7: ulaF (Q8XDI4; by sequence model)
- Escherichia coli O157:H7 (strain EC4115 / EHEC): ulaF (B5Z2K4; by sequence model)
- Escherichia coli O17:K52:H18 (strain UMN026 / ExPEC): ulaF (B7NGD2; by sequence model)
- Escherichia coli O1:K1 / APEC: ulaF (A1AJA3; by sequence model)
- Escherichia coli O45:K1 (strain S88 / ExPEC): ulaF (B7MLK3; by sequence model)
- Escherichia coli O6:H1 (strain CFT073 / ATCC 700928 / UPEC): ulaF (Q8FAI6; by sequence model)
- Escherichia coli O6:K15:H31 (strain 536 / UPEC): ulaF (Q0T9J5; by sequence model)
- Escherichia coli O7:K1 (strain IAI39 / ExPEC): ulaF (B7NTQ4; by sequence model)
- Escherichia coli O8 (strain IAI1): ulaF (B7M9G0; by sequence model)
- Escherichia coli O81 (strain ED1a): ulaF (B7MSS8; by sequence model)
- Escherichia coli O9:H4 (strain HS): ulaF (A8A7U4; by sequence model)
- Escherichia fergusonii (strain ATCC 35469 / DSM 13698 / CCUG 18766 / IAM 14443 / JCM 21226 / LMG 7866 / NBRC 102419 / NCTC 12128 / CDC 0568-73): ulaF (B7LLY0; by sequence model)
- Geobacillus stearothermophilus (Bacillus stearothermophilus): araD (Q9S469; by similarity)
- Haemophilus influenzae (strain ATCC 51907 / DSM 11121 / KW20 / Rd): sgbE (P44989; by similarity)
- Halalkalibacterium halodurans (strain ATCC BAA-125 / DSM 18197 / FERM 7344 / JCM 9153 / C-125) (Bacillus halodurans): araD (Q9KBQ4; by similarity)
- Mycoplasmoides pneumoniae (strain ATCC 29342 / M129 / Subtype 1) (Mycoplasma pneumoniae): ulaF (P75289; by similarity)
- Salmonella agona (strain SL483): ulaF (B5F3B4; by sequence model)
- Salmonella choleraesuis (strain SC-B67): ulaF (Q57GJ4; by sequence model)
- Salmonella paratyphi A (strain AKU_12601): ulaF (B5BKK6; by sequence model)
- Salmonella paratyphi A (strain ATCC 9150 / SARB42): ulaF (Q5PJ61; by sequence model)
- Salmonella paratyphi B (strain ATCC BAA-1250 / SPB7): ulaF (A9N514; by sequence model)
- Salmonella paratyphi C (strain RKS4594): ulaF (C0Q6F5; by sequence model)
- Salmonella typhi: ulaF (Q8Z167; by sequence model)
- Salmonella typhimurium (strain LT2 / SGSC1412 / ATCC 700720): araD (P06190; by sequence model); ulaF (Q8ZK85; by sequence model)
- Shigella boydii serotype 18 (strain CDC 3083-94 / BS512): ulaF (B2TY70; by sequence model)
- Shigella boydii serotype 4 (strain Sb227): ulaF (P0C1B9; by sequence model)
- Shigella dysenteriae serotype 1 (strain Sd197): ulaF (Q328K0; by sequence model)
- Shigella flexneri: ulaF (Q83P26; by sequence model)
- Shigella flexneri serotype 5b (strain 8401): ulaF (Q0SX87; by sequence model)
- Shigella sonnei (strain Ss046): ulaF (Q3YUF0; by sequence model)

Literature: PMID:11732896, PMID:10769139

Enzyme classification: EC 5.1.3.4, L-ribulose-5-phosphate 4-epimerase
Gene Ontology function: GO:0008742 L-ribulose-phosphate 4-epimerase activity
Cross-references: KEGG R05850; EcoCyc RIBULPEPIM-RXN; MetaCyc RIBULPEPIM-RXN
Rhea entry RHEA:22368.
